seleno-amino acid detoxification and volatilization I

2 reactions in ModelSEED biochemistry, ordered through shared intermediates.

1. S-Adenosyl-L-methionine:L-methionine S-methyltransferase (rxn03265): S-Adenosyl-L-methionine + Selenomethionine <=> S-Adenosyl-homocysteine + Se-Methylselenomethionine. EC 2.1.1.12
2. RXN-11064.c (rxn21364): Dimethyl selenide => Se-Methylselenomethionine

Classes: Selenium Metabolism; Seleno-Amino Acid Detoxification; Other Amino Acid Biosynthesis; Detoxification; Inorganic Nutrient Metabolism; Amino Acid Biosynthesis; Degradation/Utilization/Assimilation

Contained in: superpathway of seleno-compound metabolism